Curated chemical-gene interactions, Comparative Toxicogenomics Database (part 18 of 50)
Organism: Mus musculus

- Cannabidiol inhibits the reaction [the compound results in increased expression of IL6 protein] (PMID 32345916)
- Carbenoxolone inhibits the reaction [the compound results in increased expression of IL6 mRNA] (PMID 27523796)
- cardamonin inhibits the reaction [the compound results in increased secretion of IL6 protein] (PMID 22696397)
- Carticaine inhibits the reaction [the compound results in increased expression of IL6 protein] (PMID 32687258)
- carveol inhibits the reaction [the compound results in increased expression of IL6 mRNA] (PMID 37967808)
- catalpol inhibits the reaction [the compound results in increased expression of IL6 protein] (PMID 37436358)
- Cathelicidins inhibits the reaction [[Shiga Toxin 2 co-treated with the compound] results in increased expression of IL6 mRNA] (PMID 21731756)
- Cathelicidins inhibits the reaction [[Shiga Toxin 2 co-treated with the compound] results in increased secretion of IL6 protein] (PMID 21731756)
- CGP 57380 inhibits the reaction [the compound results in increased expression of IL6 protein] (PMID 18032482)
- chaetoglobosins inhibits the reaction [the compound results in increased expression of IL6 mRNA] (PMID 33285210)
- chaetoglobosins inhibits the reaction [the compound results in increased expression of IL6 protein] (PMID 33285210)
- Chalcone analog inhibits the reaction [the compound results in increased expression of IL6 mRNA] (PMID 22155221)
- Chalcone analog inhibits the reaction [the compound results in increased expression of IL6 protein] (PMID 22155221)
- ciglitazone inhibits the reaction [the compound results in increased expression of IL6 mRNA] (PMID 15684043)
- ciglitazone inhibits the reaction [the compound results in increased secretion of IL6 protein] (PMID 15684043)
- cirsimarin inhibits the reaction [the compound results in increased secretion of IL6 mRNA] (PMID 30053449)
- cirsimarin inhibits the reaction [the compound results in increased secretion of IL6 protein] (PMID 30053449)
- [Cisplatin co-treated with the compound] results in increased expression of IL6 protein (PMID 21148032)
- [Cisplatin promotes the reaction [the compound binds to TLR4 protein]] which results in increased expression of IL6 protein (PMID 21148032)
- Clopidogrel inhibits the reaction [the compound results in increased expression of IL6 protein] (PMID 24849676)
- coagulin-L inhibits the reaction [the compound results in increased expression of IL6 protein] (PMID 27568862)
- coagulin-L inhibits the reaction [the compound results in increased secretion of IL6 protein] (PMID 27568862)
- cobaltiprotoporphyrin inhibits the reaction [[the compound co-treated with Galactosamine] results in increased expression of IL6 protein] (PMID 15486963)
- cobaltiprotoporphyrin inhibits the reaction [the compound results in increased expression of IL6 mRNA] (PMID 33049506)
- cobaltiprotoporphyrin inhibits the reaction [the compound results in increased secretion of IL6 protein] (PMID 33049506)
- cobaltous chloride promotes the reaction [the compound results in increased expression of IL6 protein] (PMID 22472292)
- cordycepin inhibits the reaction [the compound results in increased expression of IL6 mRNA] (PMID 28962083)
- cordycepin inhibits the reaction [the compound results in increased secretion of IL6 protein] (PMID 28962083)
- Coumestrol inhibits the reaction [the compound results in increased expression of IL6 protein] (PMID 21708076)
- CRT 0066101 inhibits the reaction [the compound results in increased expression of IL6 mRNA] (PMID 37182445)
- CRT 0066101 inhibits the reaction [the compound results in increased expression of IL6 protein] (PMID 37182445)
- Cryptoxanthins inhibits the reaction [the compound results in increased expression of IL6 mRNA] (PMID 26686910)
- Curcumin inhibits the reaction [the compound results in increased expression of IL6 mRNA] (PMID 20712904, 21811692)
- Curcumin inhibits the reaction [the compound results in increased expression of IL6 protein] (PMID 28063877)
- Curcumin inhibits the reaction [the compound results in increased secretion of IL6 protein] (PMID 21811692, 38056805)
- cyclohexyl carbamic acid 3'-carbamoylbiphenyl-3-yl ester inhibits the reaction [the compound results in increased expression of IL6 mRNA] (PMID 31121907)
- cynatratoside-C inhibits the reaction [the compound results in increased secretion of IL6 protein] (PMID 29113806)
- daidzein inhibits the reaction [the compound results in increased expression of IL6 mRNA] (PMID 21945492, 21972936)
- daidzein inhibits the reaction [the compound results in increased expression of IL6 protein] (PMID 21945492, 21972936)
- daidzein inhibits the reaction [the compound results in increased secretion of IL6 protein] (PMID 21972936)
- DCB-SLE1 inhibits the reaction [the compound results in increased expression of and results in increased secretion of IL6 protein] (PMID 21677146)
- DCB-SLE1 inhibits the reaction [the compound results in increased expression of IL6 mRNA] (PMID 21677146)
- deoxynivalenol promotes the reaction [the compound results in increased expression of IL6 mRNA] (PMID 14644621, 16687389)
- deoxynivalenol promotes the reaction [the compound results in increased expression of IL6 protein] (PMID 11922776, 12649040)
- deoxynivalenol promotes the reaction [the compound results in increased secretion of IL6 protein] (PMID 11295263)
- Dexamethasone inhibits the reaction [the compound results in increased activity of IL6 protein] (PMID 26271896)
- Dexamethasone inhibits the reaction [the compound results in increased expression of and results in increased secretion of IL6 protein] (PMID 35616142)
- Dexamethasone inhibits the reaction [the compound results in increased expression of IL6 mRNA] (PMID 12185005, 15684043, 16880258)
- Dexamethasone inhibits the reaction [the compound results in increased expression of IL6 protein] (PMID 21951872, 24244327, 24412305)
- Dexamethasone inhibits the reaction [the compound results in increased secretion of IL6 protein] (PMID 10474051, 15684043, 27568862)
- Dexamethasone inhibits the reaction [[Shiga Toxin 2 co-treated with the compound] results in increased secretion of IL6 protein] (PMID 21731756)
- [Dextran Sulfate co-treated with the compound] results in increased secretion of IL6 protein (PMID 27611972)
- Dextran Sulfate inhibits the reaction [the compound results in increased expression of IL6 protein] (PMID 31442584)
- diaoxinxuekang inhibits the reaction [the compound results in increased expression of IL6 mRNA] (PMID 26571085)
- Dichlororibofuranosylbenzimidazole inhibits the reaction [deoxynivalenol promotes the reaction [the compound results in increased secretion of IL6 protein]] (PMID 11295263)
- Dichlororibofuranosylbenzimidazole inhibits the reaction [the compound results in increased expression of IL6 mRNA] (PMID 12185005)
- dihydrotanshinone I inhibits the reaction [[the compound co-treated with benzyloxycarbonyl-valyl-alanyl-aspartic acid] results in increased expression of and results in increased secretion of IL6 protein] (PMID 29496522)
- dihydrotanshinone I inhibits the reaction [the compound results in increased expression of and results in increased secretion of IL6 protein] (PMID 29496522)
- Dimethoate affects the reaction [the compound results in increased expression of IL6 mRNA] (PMID 23891859)
- dimethylacetamide inhibits the reaction [the compound results in increased secretion of IL6 protein] (PMID 27782292)
- Dipyridamole inhibits the reaction [the compound results in increased secretion of IL6 protein] (PMID 16765938)
- Dobutamine inhibits the reaction [the compound results in increased expression of IL6 mRNA] (PMID 11605937)
- Dobutamine inhibits the reaction [the compound results in increased expression of IL6 protein] (PMID 11605937)
- Donepezil inhibits the reaction [the compound results in increased expression of IL6 protein] (PMID 34874107)
- dopexamine inhibits the reaction [the compound results in increased expression of IL6 mRNA] (PMID 11605937)
- dorsomorphin inhibits the reaction [AICA ribonucleotide inhibits the reaction [the compound results in increased expression of IL6 mRNA]] (PMID 24465016)
- dorsomorphin inhibits the reaction [Quercetin inhibits the reaction [the compound results in increased expression of IL6 mRNA]] (PMID 24465016)
- Dronabinol inhibits the reaction [the compound results in increased expression of and results in increased secretion of IL6 protein] (PMID 26824325)
- Drugs, Chinese Herbal inhibits the reaction [the compound results in increased expression of IL6 mRNA] (PMID 17996413, 20558268)
- Drugs, Chinese Herbal inhibits the reaction [the compound results in increased expression of IL6 protein] (PMID 34874107)
- epigallocatechin gallate inhibits the reaction [the compound results in increased expression of IL6 protein] (PMID 36056792)
- eriodictyol inhibits the reaction [the compound results in increased expression of IL6 mRNA] (PMID 21544733)
- eriodictyol inhibits the reaction [the compound results in increased expression of IL6 protein] (PMID 21544733, 31860763)
- Estradiol inhibits the reaction [the compound results in increased secretion of IL6 protein] (PMID 24771768)
- Estriol affects the reaction [the compound results in increased expression of IL6 mRNA] (PMID 8979148)
- Estriol affects the reaction [the compound results in increased expression of IL6 protein] (PMID 8979148)
- Estriol promotes the reaction [the compound results in increased expression of IL6 protein] (PMID 8979148)
- Estrone promotes the reaction [the compound results in increased expression of IL6 protein] (PMID 8979148)
- [Ethanol co-treated with the compound co-treated with Silymarin] results in increased expression of IL6 protein (PMID 37860953)
- [Ethanol co-treated with the compound] results in increased expression of IL6 mRNA (PMID 31711802)
- [Ethanol co-treated with the compound] results in increased expression of IL6 protein (PMID 31711802, 37860953)
- ethyl 6-(N-(2-chloro-4-fluorophenyl)sulfamoyl)cyclohex-1-ene-1-carboxylate inhibits the reaction [the compound results in increased expression of IL6 mRNA] (PMID 16373689)
- ethyl 6-(N-(2-chloro-4-fluorophenyl)sulfamoyl)cyclohex-1-ene-1-carboxylate inhibits the reaction [the compound results in increased secretion of IL6 protein] (PMID 16373689)
- Ethylene Chlorohydrin promotes the reaction [the compound results in increased expression of IL6 mRNA] (PMID 26962056, 31499194)
- ethyl N-allyl-N-(2-methyl-3-(4-(4-amidinophenoxycarbonyl)phenyl)propenoyl)aminoacetate methanesulfonate inhibits the reaction [the compound results in increased expression of IL6 protein] (PMID 20023007)
- Fast Green FCF inhibits the reaction [the compound results in increased expression of IL6 protein] (PMID 31139084)
- [Fenofibrate co-treated with Alitretinoin] inhibits the reaction [the compound results in increased secretion of IL6 protein] (PMID 15968640)
- Fenofibrate inhibits the reaction [the compound results in increased expression of IL6 mRNA] (PMID 21300114)
- Fenofibrate inhibits the reaction [the compound results in increased expression of IL6 protein] (PMID 21300114)
- Fenofibrate inhibits the reaction [the compound results in increased secretion of IL6 protein] (PMID 15968640)
- ferulic acid inhibits the reaction [the compound results in increased expression of IL6 protein] (PMID 33140555)
- fidarestat inhibits the reaction [the compound results in increased expression of IL6 mRNA] (PMID 22253906)
- fidarestat inhibits the reaction [the compound results in increased expression of IL6 protein] (PMID 22253906)
- flavokawain A inhibits the reaction [the compound results in increased expression of IL6 mRNA] (PMID 23727179)
- flavokawain A inhibits the reaction [the compound results in increased expression of IL6 protein] (PMID 23727179)
- Flufenamic Acid inhibits the reaction [the compound results in increased expression of IL6 protein] (PMID 24849676)
- Fluoxetine inhibits the reaction [the compound results in increased expression of IL6 mRNA] (PMID 21575647)
- Fluoxetine inhibits the reaction [the compound results in increased expression of IL6 protein] (PMID 36169195)
- Fluoxetine inhibits the reaction [the compound results in increased secretion of IL6 protein] (PMID 21575647)
- Flurbiprofen analog inhibits the reaction [the compound results in increased secretion of IL6 protein] (PMID 10903797)
- Folic Acid inhibits the reaction [the compound results in increased expression of IL6] (PMID 24177262)
- formononetin inhibits the reaction [the compound results in increased expression of IL6 mRNA] (PMID 37269934, 39855309)
- formononetin inhibits the reaction [the compound results in increased secretion of IL6 protein] (PMID 39855309)
- fucoxanthin analog inhibits the reaction [the compound results in increased expression of IL6 mRNA] (PMID 22735499)
- fucoxanthin analog inhibits the reaction [the compound results in increased expression of IL6 protein] (PMID 22735499)
- fucoxanthin inhibits the reaction [the compound results in increased expression of and results in increased secretion of IL6 protein] (PMID 35616142)
- Fulvestrant inhibits the reaction [Estradiol inhibits the reaction [the compound results in increased secretion of IL6 protein]] (PMID 24771768)
- Fulvestrant inhibits the reaction [Resveratrol inhibits the reaction [the compound results in increased secretion of IL6 protein]] (PMID 24771768)
- gadolinium chloride inhibits the reaction [the compound results in increased expression of IL6 protein] (PMID 24849676)
- geranylgeranyl pyrophosphate inhibits the reaction [Simvastatin promotes the reaction [[the compound co-treated with TNF] results in increased expression of IL6 protein]] (PMID 17729120)
- gigantol inhibits the reaction [the compound results in increased expression of IL6 mRNA] (PMID 16924582)
- gigantol inhibits the reaction [the compound results in increased expression of IL6 protein] (PMID 16924582)
- ginsenoside Rg1 inhibits the reaction [the compound results in increased secretion of IL6 protein] (PMID 30918470)
- Glucosamine analog inhibits the reaction [the compound results in increased expression of and results in increased secretion of IL6 protein] (PMID 18786831)
- Glucosamine inhibits the reaction [the compound results in increased expression of IL6 mRNA] (PMID 20737476)
- glutamyl-(2-(((3,4-dihydro-2,5,7,8-tetramethyl-2-(4,8,12-trimethyltridecyl)-2H-1-benzopyran-6-yl)oxy)carbonyl)-3-((2-(1H-indol-3-yl)ethyl)amino)-3-oxopropyl)-cysteinyl-glycine sodium salt inhibits the reaction [the compound results in increased expression of IL6 mRNA] (PMID 21276822)
- glutamyl-(2-(((3,4-dihydro-2,5,7,8-tetramethyl-2-(4,8,12-trimethyltridecyl)-2H-1-benzopyran-6-yl)oxy)carbonyl)-3-((2-(1H-indol-3-yl)ethyl)amino)-3-oxopropyl)-cysteinyl-glycine sodium salt inhibits the reaction [the compound results in increased secretion of IL6 protein] (PMID 21276822)
- Glyburide inhibits the reaction [the compound results in increased expression of IL6 protein] (PMID 24849676)
- glycyrol inhibits the reaction [the compound results in increased expression of IL6 mRNA] (PMID 18666753)
- Glycyrrhiza glabra extract inhibits the reaction [the compound results in increased expression of IL6 protein] (PMID 37115471)
- Glycyrrhiza glabra extract inhibits the reaction [the compound results in increased secretion of IL6 protein] (PMID 37115471)
- goniothalamin inhibits the reaction [the compound results in increased expression of IL6 protein] (PMID 37477137)
- GSK1210151A inhibits the reaction [the compound results in increased expression of IL6 mRNA] (PMID 25778533)
- GSK1210151A inhibits the reaction [the compound results in increased secretion of IL6 protein] (PMID 25778533)
- Hemin inhibits the reaction [[the compound co-treated with Galactosamine] results in increased expression of IL6 protein] (PMID 35691465)
- hesperetin analog affects the reaction [PPARG protein affects the reaction [the compound results in increased expression of IL6 protein]] (PMID 28428136)
- hesperetin analog inhibits the reaction [the compound results in increased expression of IL6 mRNA] (PMID 28428136)
- hesperetin analog inhibits the reaction [the compound results in increased expression of IL6 protein] (PMID 28428136)
- hesperetin inhibits the reaction [the compound results in increased secretion of IL6 protein] (PMID 28428136)
- hinokiflavone inhibits the reaction [the compound results in increased secretion of IL6 protein] (PMID 29673161)
- hinokiresinol inhibits the reaction [the compound results in increased expression of IL6 mRNA] (PMID 30322157)
- hinokiresinol inhibits the reaction [the compound results in increased expression of IL6 protein] (PMID 30322157)
- homoeriodictyol inhibits the reaction [the compound results in increased expression of IL6 mRNA] (PMID 31850465)
- homoeriodictyol inhibits the reaction [the compound results in increased secretion of IL6 protein] (PMID 31850465)
- Huang Qi inhibits the reaction [the compound results in increased expression of IL6 mRNA] (PMID 24244327)
- Huang Qi inhibits the reaction [the compound results in increased expression of IL6 protein] (PMID 24244327)
- Hydrogen Peroxide inhibits the reaction [N-bromotaurine inhibits the reaction [the compound results in increased secretion of IL6 protein]] (PMID 15723204)
- hydroquinone inhibits the reaction [the compound results in increased expression of IL6 mRNA] (PMID 17464197, 19148301, 20054000)
- hydroquinone inhibits the reaction [the compound results in increased secretion of IL6 protein] (PMID 19148301)
- hydroxygenkwanin affects the reaction [the compound affects the expression of IL6 mRNA] (PMID 38719169)
- hydroxygenkwanin affects the reaction [the compound affects the secretion of IL6 protein] (PMID 38719169)
- Ibuprofen analog inhibits the reaction [the compound results in increased secretion of IL6 protein] (PMID 10903797)
- IL6 protein affects the reaction [the compound results in increased secretion of TNF protein] (PMID 15804595)
- indirubin-3'-monoxime inhibits the reaction [the compound results in increased secretion of IL6 protein] (PMID 21948866)
- Indirubin E804 inhibits the reaction [the compound results in increased expression of IL6 mRNA] (PMID 23107598)
- Indirubin E804 inhibits the reaction [the compound results in increased secretion of IL6 protein] (PMID 23107598)
- indole-3-carbinol inhibits the reaction [the compound results in increased secretion of IL6 protein] (PMID 21948866)
- Indomethacin inhibits the reaction [deoxynivalenol promotes the reaction [the compound results in increased expression of IL6 protein]] (PMID 12649040)
- Industrial Waste inhibits the reaction [the compound results in increased expression of IL6 mRNA] (PMID 21396992)
- intybin inhibits the reaction [the compound results in increased expression of IL6 mRNA] (PMID 33377310, 33684389)
- intybin inhibits the reaction [the compound results in increased expression of IL6 protein] (PMID 33377310, 33684389)
- Isoproterenol promotes the reaction [the compound results in increased expression of IL6 protein] (PMID 9038718)
- Isothiocyanates inhibits the reaction [the compound results in increased expression of IL6 mRNA] (PMID 19159619)
- (+)-JQ1 compound inhibits the reaction [the compound results in increased expression of IL6] (PMID 25778533)
- (+)-JQ1 compound inhibits the reaction [the compound results in increased expression of IL6 mRNA] (PMID 26582142)
- (+)-JQ1 compound inhibits the reaction [the compound results in increased secretion of IL6 protein] (PMID 26582142)
- jujuboside A affects the reaction [[Midazolam co-treated with the compound] affects the expression of IL6 mRNA] (PMID 37330271)
- jujuboside A inhibits the reaction [the compound results in increased expression of IL6 mRNA] (PMID 37330271)
- [kaempferol-3-O-rutinoside co-treated with VEGFC protein] inhibits the reaction [the compound results in increased secretion of IL6 protein] (PMID 33157413)
- kaempferol-3-O-rutinoside promotes the reaction [VEGFC protein inhibits the reaction [the compound results in increased secretion of IL6 protein]] (PMID 33157413)
- kaempferol 7-O-glucoside inhibits the reaction [the compound results in increased expression of IL6 mRNA] (PMID 29470957)
- kaempferol 7-O-glucoside inhibits the reaction [the compound results in increased secretion of IL6 protein] (PMID 29470957)
- kaempferol inhibits the reaction [the compound results in increased expression of IL6 mRNA] (PMID 30769083)
- kaempferol inhibits the reaction [the compound results in increased expression of IL6 protein] (PMID 30769083, 36243145)
- kaempferol inhibits the reaction [the compound results in increased secretion of IL6 protein] (PMID 30769083)
- Ketamine inhibits the reaction [the compound results in increased expression of IL6 mRNA] (PMID 19540866)
- Ketoprofen analog inhibits the reaction [the compound results in increased secretion of IL6 protein] (PMID 10903797)
- lactucin inhibits the reaction [the compound results in increased expression of IL6 mRNA] (PMID 33995112)
- LCN2 protein inhibits the reaction [the compound results in increased expression of IL6 mRNA] (PMID 18292240)
- licochalcone B analog inhibits the reaction [the compound results in increased expression of IL6 mRNA] (PMID 25451593)
- licochalcone B analog inhibits the reaction [the compound results in increased secretion of IL6 protein] (PMID 25451593)
- liensinine inhibits the reaction [the compound results in increased expression of IL6 mRNA] (PMID 38692452)
- linderalactone inhibits the reaction [the compound results in increased expression of IL6 mRNA] (PMID 37741124)
- linderalactone inhibits the reaction [the compound results in increased secretion of IL6 protein] (PMID 37741124)
- the compound affects the reaction [Dextran Sulfate results in increased expression of IL6 mRNA] (PMID 21359540)
- [the compound binds to and results in increased activity of TLR4 protein] which results in increased secretion of IL6 protein (PMID 21097750)
- [the compound co-treated with benzyloxycarbonyl-valyl-alanyl-aspartic acid] results in increased expression of and results in increased secretion of IL6 protein (PMID 29496522)
- [the compound co-treated with deoxynivalenol] results in increased expression of IL6 protein (PMID 10344227, 28935500)
- [the compound co-treated with Galactosamine] results in increased expression of IL6 mRNA (PMID 35691465)
- [the compound co-treated with Galactosamine] results in increased expression of IL6 protein (PMID 15486963, 32453893, 35691465)
- [the compound co-treated with Galactose] results in increased expression of IL6 protein (PMID 34416243)
- [the compound co-treated with indirubin-3'-monoxime] results in decreased expression of IL6 protein (PMID 21948866)
- [the compound co-treated with indirubin-3'-monoxime] results in decreased secretion of IL6 protein (PMID 21948866)
- [the compound co-treated with indole-3-carbinol] results in decreased secretion of IL6 protein (PMID 21948866)
- [the compound co-treated with indole-3-carbinol] results in increased expression of IL6 mRNA (PMID 21948866)
- [the compound co-treated with ochratoxin A] results in increased expression of IL6 protein (PMID 28935500)
- [the compound co-treated with Thioglycolates] results in increased expression of IL6 mRNA (PMID 22698256)
- [the compound co-treated with Thioglycolates] results in increased expression of IL6 protein (PMID 21936536)
- [the compound co-treated with TNF] results in increased expression of IL6 protein (PMID 17729120)
- [the compound co-treated with Zymosan] results in increased expression of IL6 mRNA (PMID 15213630)
- the compound inhibits the reaction [Indirubin E804 results in increased expression of IL6 mRNA] (PMID 23107598)
- the compound promotes the reaction [deoxynivalenol results in increased expression of IL6 mRNA] (PMID 16009389, 16687389)
- the compound promotes the reaction [deoxynivalenol results in increased expression of IL6 protein] (PMID 16009389)
- the compound promotes the reaction [Dextran Sulfate results in increased expression of IL6 protein] (PMID 31442584)
- the compound promotes the reaction [Dinitrochlorobenzene results in increased expression of IL6 mRNA] (PMID 16687389)
- the compound promotes the reaction [IL6 protein results in increased expression of SLC39A14 mRNA] (PMID 17126599)
- the compound promotes the reaction [manganese chloride results in increased expression of IL6 protein] (PMID 15601679)
- the compound promotes the reaction [manganese sulfate results in increased expression of IL6 protein] (PMID 15601679)
- the compound promotes the reaction [NFAT5 protein binds to IL6 promoter] (PMID 23867654)
- the compound promotes the reaction [nickel chloride results in increased expression of IL6 mRNA] (PMID 16687389)
- the compound promotes the reaction [Polystyrenes results in increased expression of IL6 mRNA] (PMID 35833596)
- the compound promotes the reaction [Polystyrenes results in increased expression of IL6 protein] (PMID 35833596)
- the compound promotes the reaction [[RELA protein binds to NFKB1 protein] which binds to IL6 promoter] (PMID 14678569)
- the compound promotes the reaction [[REL protein binds to NFKB1 protein] which binds to IL6 promoter] (PMID 14678569)
- the compound promotes the reaction [satratoxin G results in increased expression of IL6 mRNA] (PMID 16687389)
- the compound promotes the reaction [Shiga Toxin results in increased expression of IL6 mRNA] (PMID 16687389)
- the compound promotes the reaction [Tetrachlorodibenzodioxin results in increased expression of IL6 mRNA] (PMID 16687389)
- the compound promotes the reaction [triphenyltin chloride results in increased expression of IL6 mRNA] (PMID 16687389)
- the compound promotes the reaction [Zearalenone results in increased expression of IL6 mRNA] (PMID 16687389)
- [the compound results in increased abundance of Prostaglandin D2] which results in increased expression of IL6 protein (PMID 21166666)
- [the compound results in increased activity of NFKB1 protein] which results in increased expression of IL6 protein (PMID 10814840)
- [the compound results in increased activity of RELA protein] which results in increased expression of IL6 protein (PMID 10814840)
- the compound results in increased expression of and results in increased secretion of IL6 protein (PMID 12185005, 18786831, 21383241)
- Lithium inhibits the reaction [the compound results in increased expression of IL6 mRNA] (PMID 19159680)
- loganin inhibits the reaction [the compound results in increased expression of IL6 mRNA] (PMID 35279615)
- LPAR1 mRNA affects the reaction [the compound results in increased secretion of IL6 protein] (PMID 21821728)
- luteolin 3'-glucuronide inhibits the reaction [the compound results in increased expression of IL6 mRNA] (PMID 27170112)
- luteolin-7-O-glucuronide inhibits the reaction [the compound results in increased expression of IL6 mRNA] (PMID 27170112, 32187984)
- Luteolin inhibits the reaction [the compound results in increased expression of IL6 mRNA] (PMID 19426678)
- Luteolin inhibits the reaction [the compound results in increased expression of IL6 protein] (PMID 37379125)
- Luteolin inhibits the reaction [the compound results in increased secretion of IL6 protein] (PMID 37390879)
- lycium barbarum polysaccharide inhibits the reaction [the compound results in increased expression of IL6 protein] (PMID 35099110)
- lycorine inhibits the reaction [the compound results in increased secretion of IL6 protein] (PMID 22155741)
- macrosphelide B inhibits the reaction [the compound results in increased secretion of IL6 protein] (PMID 37777167)
- macrosphelide J analog inhibits the reaction [the compound results in increased secretion of IL6 protein] (PMID 37777167)
- malvidin inhibits the reaction [the compound results in increased expression of IL6 mRNA] (PMID 38135199)
- manganese chloride promotes the reaction [the compound results in increased expression of IL6 protein] (PMID 15601679)
- [Manganese co-treated with the compound] results in increased expression of IL6 mRNA (PMID 20589745)
- manganese sulfate promotes the reaction [the compound results in increased expression of IL6 protein] (PMID 15601679)
- Mannitol inhibits the reaction [the compound results in increased expression of IL6 protein] (PMID 23867654)
- Masoprocol inhibits the reaction [the compound results in increased expression of IL6 mRNA] (PMID 8186192)
- mastoparan inhibits the reaction [the compound results in increased expression of IL6 protein] (PMID 21255617)
- maytenonic acid inhibits the reaction [the compound results in increased expression of IL6 mRNA] (PMID 27751938)
- Melatonin inhibits the reaction [the compound results in increased expression of IL6 mRNA] (PMID 21158907)
- Melatonin inhibits the reaction [the compound results in increased expression of IL6 protein] (PMID 21158907)
- Melitten inhibits the reaction [the compound results in increased expression of IL6 mRNA] (PMID 17570326)
- Metformin inhibits the reaction [the compound results in increased expression of IL6 protein] (PMID 28096963)
- methyldithiocarbamate inhibits the reaction [the compound results in increased secretion of IL6 protein] (PMID 19339665)
- [Methylene Chloride co-treated with Biliverdine] inhibits the reaction [[the compound co-treated with Galactosamine] results in increased expression of IL6 protein] (PMID 15486963)
- Mevalonic Acid inhibits the reaction [Simvastatin promotes the reaction [[the compound co-treated with TNF] results in increased expression of IL6 protein]] (PMID 17729120)

Compound: Lipopolysaccharides (MeSH D008070)
